Summary Effect of miR34a
MicroRNA-34a Encapsulated in Hyaluronic Acid Nanoparticles Induces Epigenetic Changes with Altered Mitochondrial Bioenergetics and Apoptosis in Non-Small-Cell Lung Cancer Cells. Malav Trivedi, et al. Sci Rep. 2017;7:3636. PMC5473901, F8

Summary Effect of miR34a. The miR34a delivery using HA-NPs can induce apoptosis in cisplatin sensitive (A549) and cisplatin resistant (A549 DDP) NSCLC cancer cell lines. miR34a can inhibit the Nrf-2 pathway and result in decreased levels of Glutathione (GSH). This altered redox status can further affect the levels of DNA methyl transferase (DNMT1) as well as Ten Eleven Translocase (TET) enzymes. Such altered levels of epigenetic enzymes can further lead to altered epigenetic status on mitochondrial DNA (mtDNA) and resulting in altered mitochondrial transcription and mitochondrial bioenergetics. Consequently, elevated mitochondrial ATP and cytochrome C oxidase can further contribute towards caspase activation and apoptotic induction. This process is also supported by the effects of PGC1-alpha on mitochondrial transcription and biogenesis. In parallel, miR34a can also inhibit the anti-apoptotic factor resulting in elevated levels of caspase-3 activation and apoptotic induction.

Candidate Homo sapiens genes, from OCR of the figure and alias matching: MIR34A, BCL2, DNMT1
